Caption: The evidence suggests that mitochondrial heme allocation relies on a relatively simple pathway involving four principal proteins. Two mitochondria-associated proteins (the FLVCR1b integral membrane transporter and TANGO2, shown as T2) enable mitochondrial heme to be exported to a third protein (cytosolic GAPDH) that can broadly distribute heme in cells. A fourth protein (Hsp90) is bound to the apo-hemeproteins and enables their uptake of GAPDH-derived heme through an ATP-driven process, thus forming functional hemeproteins
Paper: Key roles of GAPDH, Hsp90, and NO in heme trafficking☆. Dennis J. Stuehr, et al. J Inorg Biochem. 2026 Jan;274(NA). PMC13292358, F3
Pathway figure: Mitochondrial heme allocation within mammalian cells. and NO in regulating the level of a functional hemeprotein (sGC) in cells
